Cmpk2 (MGI:MGI:99830)
Organism: Mus musculus
Type: Gene Ontology causal activity model

Annotated activities:
- Cmpk2 has CMP kinase activity [sequence orthology: PMID 17999954]
- Cmpk2 has UMP kinase activity [sequence orthology: PMID 17999954]
- Cmpk2 acts causally upstream of or within cellular response to lipopolysaccharide [direct assay: PMID 7751651]
Other statements:
- Cmpk2 (located in mitochondrion) [sequence orthology: PMID 17999954]